Reaction: diphosphate (MNXM11) + (2S)-2-methylbutanoyl-CoA (MNXM1364163) + AMP (MNXM728294) = ATP (MNXM3) + CoA (MNXM727276) + 2-methylbutanoate (MNXM9859)
Mass and charge balanced.
Compounds:
- diphosphate (MNXM11; chebi:33019), HO7P2, charge -3, SMILES [H]OP(=O)([O-])OP(=O)([O-])[O-]
- (2S)-2-methylbutanoyl-CoA (MNXM1364163; chebi:88166), C26H40N7O17P3S, charge -4, SMILES CC[C@H](C)C(=O)SCCNC(=O)CCNC(=O)[C@H](O)C(C)(C)COP(=O)([O-])OP(=O)([O-])OC[C@H]1O[C@@H](N2C=NC3=C2N=CN=C3N)[C@H](O)[C@@H]1OP(=O)([O-])[O-]
- AMP (MNXM728294; chebi:456215), C10H12N5O7P, charge -2, SMILES NC1=NC=NC2=C1N=CN2[C@@H]1O[C@H](COP(=O)([O-])[O-])[C@@H](O)[C@H]1O
- ATP (MNXM3; chebi:30616), C10H12N5O13P3, charge -4, SMILES NC1=NC=NC2=C1N=CN2[C@@H]1O[C@H](COP(=O)([O-])OP(=O)([O-])OP(=O)([O-])[O-])[C@@H](O)[C@H]1O
- CoA (MNXM727276; chebi:57287), C21H32N7O16P3S, charge -4, SMILES CC(C)(COP(=O)([O-])OP(=O)([O-])OC[C@H]1O[C@@H](N2C=NC3=C2N=CN=C3N)[C@H](O)[C@@H]1OP(=O)([O-])[O-])[C@@H](O)C(=O)NCCC(=O)NCCS
- 2-methylbutanoate (MNXM9859; chebi:48946), C5H9O2, charge -1, SMILES CCC(C)C(=O)[O-]

The same reaction in each source database:
- MetaCyc: ATP + 2-methylbutanoate + coenzyme A => diphosphate + AMP + (2S)-2-methylbutanoyl-CoA
- Rhea: 2-methylbutanoate + ATP + CoA = 2-methylbutanoyl-CoA + AMP + diphosphate
- ModelSEED: ATP + CoA + 2-Methylbutyrate = PPi + AMP + H+ + 2-Methylbutyryl-CoA

Names: acetate--CoA ligase
EC numbers: 6.2.1.1 (acetate--CoA ligase)
Source identifiers: MetaCyc RXN-18448, Rhea 46180, ModelSEED rxn48520
MetaNetX MNXR168819
